Pathway figure: Dysregulation of long non-coding RNA in breast cancer: an overview of mechanism and clinical implication
Paper: Dysregulation of long non-coding RNA in breast cancer: an overview of mechanism and clinical implication. Ji Wang, et al. Oncotarget. 2017 Jan 17;8(3):5508-5522. PMC5354927, F2
Automatic matches of the figure's words to Homo sapiens gene names (unchecked): MIR21, GAS5, HDAC3, XIST, NKILA

Caption: A. GR mistakenly recognizes GAS5 as its DNA target, leading to GR sink. B. As a molecular sponge, GAS5 inhibits miR21 mediated mRNA degradation of some tumor suppressors. C. XIST indirectly recruits HDAC3, stopping its disturbing PHLPP1 transcription. PHLPP1 functions to dephosphorylate pAKT. D. XIST, derived from the X inactivation center (XIC) at one of two X chromosomes, spreads along the X chromosome and eventually silences it. In cancer-related inflammation, lncRNA NKILA could be repressed by miR-103/107 so that it fails to cover the phosphorylation site of IkB. Thus IkBa is phosphorylated and degraded, which activate NF-kB pathway.
